# NIPBL
Type: protein
Organism: Homo sapiens
Identifier: Q6KC79
Protein name: Nipped-B-like protein

Curated causal relations that act on it:
- CBX3 (Chromobox protein homolog 3) up-regulates the activity of NIPBL by binding.
  Evidence (PMID 28167679; Homo sapiens): The heterochromatin protein HP1γ (also known as CBX3) recruits NIPBL to DNA double-strand breaks (DSBs) through the corresponding HP1-binding motif within the N-terminus.